aucubin
Homo sapiens, Comparative Toxicogenomics Database, MeSH C006650

Aucubin results in increased expression of protein:
- BGLAP, BMP2, ITGB1, SMAD1, SMAD5, SMAD9, SP7, SPP1 (PMID 29408431)

Aucubin results in increased phosphorylation of protein:
- AKT1, MAPK1, MAPK14, MAPK3, MTOR, RPS6KB1 (PMID 29408431)

Interactions in context:
- aucubin inhibits the reaction [[Glucose co-treated with TGFB1 protein] results in increased expression of ACTA2 protein] (PMID 35961541)
- aucubin inhibits the reaction [[Glucose co-treated with TGFB1 protein] results in increased cleavage of CASP1 protein] (PMID 35961541)
- aucubin inhibits the reaction [[Glucose co-treated with TGFB1 protein] results in decreased expression of CDH1 protein] (PMID 35961541)
- aucubin inhibits the reaction [[Glucose co-treated with TGFB1 protein] results in increased phosphorylation of ERN1 protein] (PMID 35961541)
- aucubin inhibits the reaction [[Glucose co-treated with TGFB1 protein] results in increased expression of HSPA5 protein] (PMID 35961541)
- aucubin inhibits the reaction [[Glucose co-treated with TGFB1 protein] results in increased expression of NLRP3 protein] (PMID 35961541)
- aucubin inhibits the reaction [[Glucose co-treated with TGFB1 protein] results in increased expression of NOX4 protein] (PMID 35961541)
- aucubin inhibits the reaction [[Glucose co-treated with TGFB1 protein] results in increased expression of SNAI1 protein] (PMID 35961541)
- aucubin inhibits the reaction [[Glucose co-treated with TGFB1 protein] results in increased expression of TXNIP protein] (PMID 35961541)

Effects on cell and tissue processes:
- aucubin results in increased alkaline phosphatase activity, in Osteoblasts, Cell Line (PMID 29408431)
- aucubin results in increased biomineral tissue development, in Osteoblasts, Cell Line (PMID 29408431)
- aucubin results in increased osteoblast differentiation, in Osteoblasts, Cell Line (PMID 29408431)
- aucubin inhibits the reaction [[Glucose co-treated with TGFB1 protein] results in increased positive regulation of cellular response to oxidative stress], in Liver (PMID 35961541)
- aucubin inhibits the reaction [[Glucose co-treated with TGFB1 protein] results in increased reactive oxygen species biosynthetic process], in Liver (PMID 35961541)
